5'-dehydroadenosine + O2 + H2O = 9-riburonosyladenine + H2O2 + H(+)
Rhea reaction RHEA:22540

Left side:
- 5'-dehydroadenosine: CHEBI:1958; formula C10H11N5O4, charge 0; SMILES Nc1ncnc2c1ncn2[C@@H]1O[C@H](C=O)[C@@H](O)[C@H]1O
- O2 [dioxygen]: CHEBI:15379; formula O2, charge 0; SMILES O=O
- H2O [water]: CHEBI:15377; formula H2O, charge 0; SMILES O
Right side:
- 9-riburonosyladenine [adenin-9-yl riburonosate(1−)]: CHEBI:57605; formula C10H10N5O5, charge -1; SMILES Nc1ncnc2c1ncn2[C@@H]1O[C@H](C(=O)[O-])[C@@H](O)[C@H]1O
- H2O2 [hydrogen peroxide]: CHEBI:16240; formula H2O2, charge 0; SMILES OO
- H(+) [hydron]: CHEBI:15378; formula H, charge 1; SMILES [H+]
Reaction SMILES (left to right): [H]C(=O)[C@H]1O[C@@H](N2C=NC3=C(N)N=CN=C32)[C@H](O)[C@@H]1O.O=O.[H]O[H]>>NC1=NC=NC2=C1N=CN2[C@@H]1O[C@H](C(=O)[O-])[C@@H](O)[C@H]1O.[H]OO[H].[H+]
Status: approved, chemically balanced.
Cross-references: MetaCyc RXN-11787; KEGG R05697
Comment: RHEA:22540 part of RHEA:15489

Literature: PMID:16535726
